Alternate Carbon source in Escherichia coli O157:H7 str. EC4115
Subsystem of iECH74115_1262, a genome-scale metabolic model of Escherichia coli O157:H7 str. EC4115. It holds 1 reaction and 1 gene.

- H2O + Raffinose -> D-Fructose + Melibiose in the periplasm. Raffinose hydrolase (EC 3.2.1.26), encoded by ECH74115_3594.